# L-arabinose isomerase (araA, UniProt P08202)

Organism: Escherichia coli K-12
EC: 5.3.1.4
Copies in the complex: 6

## Function
Involved in L-fucose isomerase activity. Catalyzes the conversion of L-arabinose to L-ribulose.

## Reactions catalysed
L-Arabinose <=> L-Ribulose

## Reactions it takes part in
araA => L-arabinose isomerase
L-arabinose isomerase => L-arabinose isomerase